ARIH2: innate immunity interactions
Curated in InnateDB. Organism: Homo sapiens.

ZFP41 interacts with ARIH2 (physical association). anti tag coimmunoprecipitation, epithelial cell, embryonic kidney cell line, PMID 26186194